Drug: Mepivacaine (INN)
KEGG drug D08181
Also called: Carboplyin Dental (TN)

[Properties]
* Formula: C15H22N2O
* Exact mass: 246.1732
* Mol weight: 246.35

[Efficacy]
* Anesthetic (topical)

[Targets]
* SCN1A
* SCN2A
* SCN3A
* SCN4A
* SCN5A
* SCN8A
* SCN9A
* SCN10A
* SCN11A

[Pathways of the targets]
* Dopaminergic synapse (hsa04728)

[Class]
* Neuropsychiatric agent
* DG02030  Anesthetics
* DG01675  Local anesthetic
* DG01673  Amide type local anesthetic

[Classification]
* Anatomical Therapeutic Chemical (ATC) classification > N NERVOUS SYSTEM > N01 ANESTHETICS > N01B ANESTHETICS, LOCAL > N01BB Amides > N01BB03 Mepivacaine
* Risk category of Japanese OTC drugs > Second-class OTC drugs > Inorganic and organic chemicals > Mepivacaine
* Drug groups > Neuropsychiatric agent > DG02030  Anesthetics > DG01675  Local anesthetic > DG01673  Amide type local anesthetic > DG00802  Mepivacaine
* Target-based classification of drugs > Ion channels > Voltage-gated ion channels > Sodium channels > SCN1A
* Target-based classification of drugs > Ion channels > Voltage-gated ion channels > Sodium channels > SCN2A
* Target-based classification of drugs > Ion channels > Voltage-gated ion channels > Sodium channels > SCN3A
* Target-based classification of drugs > Ion channels > Voltage-gated ion channels > Sodium channels > SCN4A
* Target-based classification of drugs > Ion channels > Voltage-gated ion channels > Sodium channels > SCN5A
* Target-based classification of drugs > Ion channels > Voltage-gated ion channels > Sodium channels > SCN8A
* Target-based classification of drugs > Ion channels > Voltage-gated ion channels > Sodium channels > SCN9A
* Target-based classification of drugs > Ion channels > Voltage-gated ion channels > Sodium channels > SCN10A
* Target-based classification of drugs > Ion channels > Voltage-gated ion channels > Sodium channels > SCN11A

[Comment]
* Same as: C07528
* ATC code: N01BB03
* Chemical structure group: DG00802
* Product (DG00802): D00738<JP/US>

[Cross-references]
* CAS: 96-88-8
* PubChem: 96024871
* LigandBox: D08181
* NIKKAJI: J4.726K
